YEL025C (SGD:S000000751)
GO-CAM causal activity model. Organism: Saccharomyces cerevisiae S288C.

Annotated activities:
- YEL025C has no recorded molecular function [no data found: GO_REF:0000015]
- YEL025C has no recorded biological process [no data found: GO_REF:0000015]
Other statements:
- YEL025C (located in cytoplasm) [high throughput direct assay: PMID 14562095]
- YEL025C (located in nucleus) [high throughput direct assay: PMID 14562095]